Organism: Bos taurus
Source: CORUM
Cell line: adult bovine spinal cord
Purification: coimmunoprecipitation; fluorescence technologies
Reference: PMID 11086297

Subunits (3):
- KCNA1 (potassium voltage-gated channel subfamily A member 1): Potassium voltage-gated channel subfamily A member 1
- KCNA2 (potassium voltage-gated channel subfamily A member 2): Potassium voltage-gated channel subfamily A member 2
- KCNAB2 (potassium voltage-gated channel subfamily A regulatory beta subunit 2): Voltage-gated potassium channel subunit beta-2

Complex: Potassium channel complex (KCNA1, KCNA2, KCNAB2)
Axonal K1 channels involved in normal spinal cord function are candidate targets for therapeutics, which improve sensorimotor function in spinal cord injury. Kv1.1, Kv1.2, and Kvb2 form heteromultimeric complexes at juxtaparanodal zones in myelinated fibers. The same complexes are also present in paranodal regions of some spinal cord axons, and staining with antibodies against Caspr, a component of the paranodal axoglial junction, overlaps with these paranodal K1 channels. This latter observation suggests a unique role for these channels in normal spinal cord function and may provide an explanation for the sensitivity of spinal cord to K1 channel blockers.
Synonyms: Kv1.1-Kv1.2-Kvb2 complex
Functions: potassium channel activity; potassium channel complex; potassium ion transmembrane transport; voltage-gated potassium channel complex
